A biosynthetic gene cluster
Organism: Hydnomerulius pinastri MD-312 (NCBI taxon 994086)
Biosynthetic class: PKS
Locus: KN839868.1, positions 143119-188013
Annotation: completeness unknown, quality questionable.

Genes, in cluster order
- HYDPIDRAFT_97846 (KIJ60837.1): hypothetical protein. predicted role: biosynthetic, additional; domains p450
- HYDPIDRAFT_116697 (KIJ60838.1): hypothetical protein
- HYDPIDRAFT_138568 (KIJ60839.1): hypothetical protein
- HYDPIDRAFT_97845 (KIJ60840.1): hypothetical protein. predicted role: transport
- HYDPIDRAFT_97981 (KIJ60841.1): hypothetical protein. predicted role: biosynthetic, additional; domains p450
- HYDPIDRAFT_97813 (KIJ60842.1): hypothetical protein
- HYDPIDRAFT_116705 (KIJ60843.1): hypothetical protein. predicted role: biosynthetic, additional; domains p450
- PKS2 (HYDPIDRAFT_189823, KIJ60886.1): polyketide synthase. predicted role: biosynthetic; domain order PKS_KS(Iterative-KS) - PKS_AT - PS - PKS_ER - PKS_KR - PP-binding - Thioesterase
- HYDPIDRAFT_31893 (KIJ60844.1): hypothetical protein
- HYDPIDRAFT_116706 (KIJ60845.1): hypothetical protein
- HYDPIDRAFT_31894 (KIJ60846.1): hypothetical protein. predicted role: biosynthetic, additional; domains p450
- HYDPIDRAFT_177260 (KIJ60847.1): hypothetical protein
- HYDPIDRAFT_189826 (KIJ60848.1): hypothetical protein. predicted role: transport

References: PMID 29651464, doi:10.1126/sciadv.aar5459

This cluster makes methyl (2S)-4-methyl-2-(octanoylamino)pentanoate (MIBiG BGC0002214).

Compounds
- methyl (2S)-4-methyl-2-(octanoylamino)pentanoate: SMILES CCCCCCCC(=O)NC(CC(C)C)C(=O)OC; structure evidence: NMR [doi:10.1126/sciadv.aar5459]; database ids chemspider:462909, pubchem:22212312